Ortholog: protein three rows
KEGG ortholog K16829
Symbol: THR

[Functional classification]
KEGG Orthology (KO) > Brite Hierarchies > Protein families: genetic information processing > Chromosome and associated proteins
Chromosome and associated proteins > Eukaryotic type > Sister chromatid separation proteins > Securin and associated proteins

[Genes in model organisms]
Drosophila melanogaster (fruit fly): thr

[References]
Jager H et al. Drosophila separase is required for sister chromatid separation and binds to PIM and THR. Genes Dev 15:2572-84 (2001) doi:10.1101/gad.207301
